Participants:
- cytidine (outside): CHEBI:17562; formula C9H13N3O5, charge 0; SMILES Nc1ccn([C@@H]2O[C@H](CO)[C@@H](O)[C@H]2O)c(=O)n1
- 2 x Na(+) [sodium(1+)] (outside): CHEBI:29101; formula Na, charge 1; SMILES [Na+]
- cytidine (inside): CHEBI:17562; formula C9H13N3O5, charge 0; SMILES Nc1ccn([C@@H]2O[C@H](CO)[C@@H](O)[C@H]2O)c(=O)n1
- 2 x Na(+) [sodium(1+)] (inside): CHEBI:29101; formula Na, charge 1; SMILES [Na+]
Reaction SMILES (left to right): NC1=NC(=O)N([C@@H]2O[C@H](CO)[C@@H](O)[C@H]2O)C=C1.[Na+].[Na+]>>NC1=NC(=O)N([C@@H]2O[C@H](CO)[C@@H](O)[C@H]2O)C=C1.[Na+].[Na+]
Status: approved, transport across a membrane, chemically balanced.

Enzymes curated in Swiss-Prot (4 proteins, 4 organisms):
- Homo sapiens (Human): SLC28A3, Solute carrier family 28 member 3 (Q9HAS3; experimental; PMID:11032837)
- Mus musculus (Mouse): Slc28a3, Solute carrier family 28 member 3 (Q9ERH8; experimental; PMID:11032837)
- Eptatretus stoutii (Pacific hagfish): SLC28A3, Solute carrier family 28 member 3 (Q9UA35; by similarity)
- Rattus norvegicus (Rat): Slc28a3, Solute carrier family 28 member 3 (Q8VIH3; by similarity)

Literature: PMID:11032837

These participants make up RHEA:69903: cytidine(out) + 2 Na(+)(out) = cytidine(in) + 2 Na(+)(in)
